Relations of Homo sapiens IFFO1 in Comparative Toxicogenomics Database, through Pathway Commons

IFFO1 is affected by 2-methylcholine [PMID 21179406]; S-(1,2-dichlorovinyl)-L-cysteine [PMID 35811015]; Vitamin E [PMID 19244175]; aflatoxin B1 [PMID 22100608]; arsenite(3-) [PMID 23974009]; benzo[a]pyrene [PMID 27901495]; bisphenol A [PMID 31601247]; calcitriol [PMID 26485663]; copper(II) sulfate [PMID 19549813]; diallyl disulfide [PMID 36758788]; doxorubicin [PMID 29803840]; fulvestrant [PMID 31601247]; lipopolysaccharide [PMID 35811015]; methyl methanesulfonate [PMID 23649840]; silicon dioxide [PMID 25895662].